Curated chemical-gene interactions, Comparative Toxicogenomics Database
Organism: organism not stated

The compound results in decreased activity of protein:
- CYP1A (PMID 15579409)

Interactions in context:
- CYP1A1 protein affects the metabolism of and results in increased activity of the compound (PMID 15936245)

Compound: 2-anthramine (MeSH C006593)
